Pathway figure: PPM1G restricts innate immune signaling mediated by STING and MAVS and is hijacked by KSHV for immune evasion
Paper: PPM1G restricts innate immune signaling mediated by STING and MAVS and is hijacked by KSHV for immune evasion. Kuai Yu, et al. Sci Adv. 2020 Nov;6(47):eabd0276. PMC7679160, F8
Possible Homo sapiens genes, matched automatically to the figure's text: TBK1, PPM1G, MAVS, IRF3

Caption: STING and MAVS are key adaptors in cytosolic nucleic acid–sensing pathways during virus infection. Their phosphorylation by TBK1 is an essential and conserved mechanism that leads to recruitment of IRF3 and subsequent activation of the type I IFN pathway. However, cells must regulate their IFN production carefully to prevent inflammation and autoimmunity. Therefore, the activities of STING and MAVS must be tightly regulated to ensure a proper innate immune homeostasis in infected host cells. Host protein phosphatase PPM1G, as identified in this study, dephosphorylates p-STING and p-MAVS and tones down the response of the cytosolic DNA– and RNA–sensing pathways, thereby contributing to maintenance of a balanced antiviral innate immune response (left). However, this system is hijacked by KSHV for immune evasion. During KSHV de novo infection, tegument protein ORF33 is released from KSHV virion into the cytoplasm. ORF33 directly interacts with STING/MAVS and recruits PPM1G, resulting in enhanced dephosphorylation of p-STING/p-MAVS, impaired recruitment of IRF3 and suppression of type I IFN pathway. When KSHV is reactivated from latency, newly synthesized ORF33 is also likely to facilitate viral lytic replication by recruiting PPM1G to dephosphorylate p-STING/MAVS, thereby suppressing host antiviral activities (right).
